Organism: Homo sapiens
Source: CORUM
Cell line: COS-7 cells, U-373 MG (U373) cells
Purification: coimmunoprecipitation; pull down
Reference: PMID 26531778

Subunits (3):
- EGFR (epidermal growth factor receptor): Epidermal growth factor receptor
- NHERF1 (NHERF family PDZ scaffold protein 1): Na(+)/H(+) exchange regulatory cofactor NHE-RF1
- PTEN (phosphatase and tensin homolog): Phosphatidylinositol 3,4,5-trisphosphate 3-phosphatase and dual-specificity protein phosphatase PTEN

Complex: EGFR-NHERF1-PTEN complex
The EBP50-EGFR-PTEN complex attenuated EGF-induced AKT signaling. The disruption of this complex led to an increase of EGF-induced AKT activation level.
Synonyms: EBP50-EGFR-PTEN complex
Functions: negative regulation of phosphatidylinositol 3-kinase/protein kinase B signal transduction
